An extended signaling pathway that regulates basal P-glycoprotein activity at the blood-brain barrier
Regulation of ABC Transporters at the Blood-Brain Barrier. David S. Miller. Clin Pharmacol Ther. ;97(4):395-403. PMC4363166, F4

An extended signaling pathway that regulates basal P-glycoprotein activity at the blood-brain barrier. Activation of the pathway in vitro (isolated brain capillaries) causes rapid and reversible loss of transport activity. Activation of the pathway in vivo rapidly increases drug delivery to the brain. For specific references, see text.

Automatic matches of the figure's words to Homo sapiens gene names (unchecked): S1PR1, PDK1, MTOR
